# amyloid beta A4 precursor protein-binding family B member 2
KEGG ortholog K04530
Symbol: APBB2, FE65L1

## Functional classification
- KEGG Orthology (KO) > Brite Hierarchies > Protein families: signaling and cellular processes > Domain-containing proteins not elsewhere classified
- Domain-containing proteins not elsewhere classified > Phosphotyrosine binding (PTB) domain-containing proteins > Other PTB domain-containing proteins

## Genes in model organisms
- Homo sapiens (human): APBB2
- Mus musculus (house mouse): Apbb2
- Caenorhabditis elegans (nematode): feh-1
- Danio rerio (zebrafish): apbb2b

## Cross-references
- GO: 0001540

## References
- Guenette SY et al. Association of a novel human FE65-like protein with the cytoplasmic domain of the beta-amyloid precursor protein. Proc Natl Acad Sci U S A 93:10832-7 (1996) PMID:8855266
